Caption: The time of peak of rhythms in transcript levels of genes associated with sucrose and starch metabolism was identified in a schematic metabolic pathway. Each circle corresponds to a specific gene model. Metabolic pathways were colored according to the median of the phase of their constitutive genes. The time of peak of probes associated with starch and sucrose synthesis pathways was between ZT20 and ZT4, while the time of the peak of probes associate to sucrose and starch degradation was between ZT8 to ZT16. Genes that were not circadian (n. c.) were in gray. Rhythmic with a time of peak at ZT0 are in yellow, ZT4 in dark orange, ZT8 in red, ZT12 in blue, ZT16 in dark blue and ZT20 in light blue. Enzymes for sucrose synthesis are: (1) sucrose-phosphate synthase; (2) sucrose phosphatase; (3) sucrose synthase; (4) neutral invertase; (5) hexokinase; (6) fructokinase; (7) glucose-6-phosphate isomerase; (8) phosphoglucomutase; (9) UDP-glucose pyrophosphorylase . Abbreviations: S6P – sucrose 6-phosphate; UDP-G - UDP-glucose; G1P – glucose 1-phosphate; G6P – glucose 6-phosphate; F6P – fructose 6-phosphate; ADP-G – ADP-glucose; 3P glycerate – 3-phospho glycerate.
Paper: Circadian Rhythms of Sense and Antisense Transcription in Sugarcane, a Highly Polyploid Crop. Carlos Takeshi Hotta, et al. PLoS One. 2013;8(8):e71847. PMC3735537, F9
Pathway figure: Circadian Rhythms of Sense and Antisense Transcription in Sugarcane, a Highly Polyploid Crop
